Data on one enzyme class from the literature (BRENDA) (part 16 of 17)
Reaction: D-glyceraldehyde 3-phosphate + phosphate + NAD+ = 3-phospho-D-glyceroyl phosphate + NADH + H+
Natural substrates and products in Aspergillus sp.: D-glyceraldehyde 3-phosphate + phosphate + NAD+ -> 3-phospho-D-glyceroyl phosphate + NADH + H+ [Pachauri 2019]
Cofactors in Aspergillus sp.: NAD+ [Pachauri 2019]
Function in Aspergillus sp.: evolution (molecular phylogenetic tree using sequences from 26 GAPDH proteins from 12 species of Aspergillus and 8 species of Trichoderma genus) [Pachauri 2019]
Cloning in Aspergillus sp.: gene GPD, quantitative RT-PCR enzyme expression analysis, molecular phylogenetic tree using sequences from 26 GAPDH proteins from 12 species of Aspergillus and 8 species of Trichoderma genus [Pachauri 2019]
Natural substrates and products in Trichoderma virens: D-glyceraldehyde 3-phosphate + phosphate + NAD+ -> 3-phospho-D-glyceroyl phosphate + NADH + H+ [Pachauri 2019]
Cofactors in Trichoderma virens: NAD+ [Pachauri 2019]
Function in Trichoderma virens: evolution (molecular phylogenetic tree using sequences from 26 GAPDH proteins from 12 species of Aspergillus and 8 species of Trichoderma genus) [Pachauri 2019]
Cloning in Trichoderma virens: gene GPD, quantitative RT-PCR enzyme expression analysis, molecular phylogenetic tree using sequences from 26 GAPDH proteins from 12 species of Aspergillus and 8 species of Trichoderma genus [Pachauri 2019]
Substrates and products in Cyanophora paradoxa: D-glyceraldehyde 3-phosphate + phosphate + NAD+ -> 3-phospho-D-glyceroyl phosphate + NADH [Serrano 1994]
Cofactors in Cyanophora paradoxa: NAD+ [Serrano 1994]
Localisation in Cyanophora paradoxa: cytosol [Serrano 1994]
Subunits in Cyanophora paradoxa: tetramer (4 * 36000, SDS-PAGE) [Serrano 1994]
Molecular weight in Cyanophora paradoxa: 36000 Da (4 * 36000, SDS-PAGE) [Serrano 1994]; 142000 Da (gel filtration) [Serrano 1994]
Substrates and products in Drosophila melanogaster: D-glyceraldehyde 3-phosphate + phosphate + NAD+ -> 3-phospho-D-glyceroyl phosphate + NADH [Sullivan 1985]
Cofactors in Drosophila melanogaster: NAD+ [Sullivan 1985]
Subunits in Drosophila melanogaster: x * 35500 + x * 37000, SDS-PAGE [Sullivan 1985]
Molecular weight in Drosophila melanogaster: 35500 Da (x * 35500 + x * 37000, SDS-PAGE) [Sullivan 1985]; 37000 Da (x * 35500 + x * 37000, SDS-PAGE) [Sullivan 1985]
Cloning in Drosophila melanogaster: genome contains two unlinked genes for D-glyceraldehyde 3-phosphate dehydrogenase: one of them encodes a protein of 37000 Da and the other a protein of 35500 Da [Sullivan 1985]
Subunits in Priestia megaterium: x * 35914, calculated from sequence [Schläpfer 1990]
Molecular weight in Priestia megaterium: 35914 Da (x * 35914, calculated from sequence) [Schläpfer 1990]
Cloning in Priestia megaterium: expression in Escherichia coli [Schläpfer 1992]
Substrates and products in Lactiplantibacillus plantarum: D-glyceraldehyde 3-phosphate + phosphate + NAD+ -> 3-phospho-D-glyceroyl phosphate + NADH + H+ [Kinoshita 2008a]
Cofactors in Lactiplantibacillus plantarum: NAD+ [Kinoshita 2008a]
Function in Lactiplantibacillus plantarum: physiological function (the adhesion mechanism of the lactobacilli is in part due to GAPDH binding to human ABO-type blood group antigens expressed on human colonic mucin. After periodate oxidation of colonic mucin, adhesion of Lactobacillus plantarum LA 318 bacterial cells significantly decreases compared to normal human colonic mucin. High binding is observed to A and B group antigens, while binding to H group antigen is lower. No interaction is observed between GAPDH and various monosaccharides. GAPDH binding to the B-trisaccharide biotinyl polymer probe [Gala1-3 (Fuca1-2) Gal-] is significantly higher as compared to B-disaccharide, Lewis D-trisaccharide, 3-fucosyl-N-acetylglucosamine and a-N-acetylneuraminic acid biotinyl polymer-probes) [Kinoshita 2008b]
Molecular weight in Lactiplantibacillus plantarum: 40000 Da (SDS-PAGE) [Kinoshita 2008a]
Purification in Lactiplantibacillus plantarum: DEAE-Toyopearl column chromatography and hydroxyapatite column chromatography [Kinoshita 2008a]
Substrates and products in Vigna radiata var. radiata: D-glyceraldehyde 3-phosphate + phosphate + NAD+ -> 3-phospho-D-glyceroyl phosphate + NADH [Malhotra 1979]
Cofactors in Vigna radiata var. radiata: NAD+ [Malhotra 1979]
Metals and ions in Vigna radiata var. radiata: K+ (activates to a small extent below 0.1 M) [Malhotra 1979]
Inhibitors (-) in Vigna radiata var. radiata: K+ (0.2-1.0 M) [Malhotra 1979]; Na+ (120 mM almost complete inhibition. Cys, GSH and deproteinated crude extract protect against inhibition) [Malhotra 1979]
Substrates and products in Plasmodium brasilianum: D-glyceraldehyde 3-phosphate + phosphate + NAD+ -> 3-phospho-D-glyceroyl phosphate + NADH + H+ [Akinyi 2008]
Cofactors in Plasmodium brasilianum: NAD+ [Akinyi 2008]
Localisation in Plasmodium brasilianum: cytosol [Akinyi 2008]
Application in Plasmodium brasilianum: medicine (G3PDH is a potential target for antimalarial drug development) [Akinyi 2008]
Substrates and products in Plasmodium coatneyi: D-glyceraldehyde 3-phosphate + phosphate + NAD+ -> 3-phospho-D-glyceroyl phosphate + NADH + H+ [Akinyi 2008]
Cofactors in Plasmodium coatneyi: NAD+ [Akinyi 2008]
Localisation in Plasmodium coatneyi: cytosol [Akinyi 2008]
Application in Plasmodium coatneyi: medicine (G3PDH is a potential target for antimalarial drug development) [Akinyi 2008]
Substrates and products in Plasmodium cynomolgi: D-glyceraldehyde 3-phosphate + phosphate + NAD+ -> 3-phospho-D-glyceroyl phosphate + NADH + H+ [Akinyi 2008]
Cofactors in Plasmodium cynomolgi: NAD+ [Akinyi 2008]
Localisation in Plasmodium cynomolgi: cytosol [Akinyi 2008]
Application in Plasmodium cynomolgi: medicine (G3PDH is a potential target for antimalarial drug development) [Akinyi 2008]
Substrates and products in Plasmodium fragile: D-glyceraldehyde 3-phosphate + phosphate + NAD+ -> 3-phospho-D-glyceroyl phosphate + NADH + H+ [Akinyi 2008]
Cofactors in Plasmodium fragile: NAD+ [Akinyi 2008]
Localisation in Plasmodium fragile: cytosol [Akinyi 2008]
Application in Plasmodium fragile: medicine (G3PDH is a potential target for antimalarial drug development) [Akinyi 2008]
Substrates and products in Plasmodium knowlesi strain H: D-glyceraldehyde 3-phosphate + phosphate + NAD+ -> 3-phospho-D-glyceroyl phosphate + NADH + H+ [Akinyi 2008]
Cofactors in Plasmodium knowlesi strain H: NAD+ [Akinyi 2008]
Localisation in Plasmodium knowlesi strain H: cytosol [Akinyi 2008]
Application in Plasmodium knowlesi strain H: medicine (G3PDH is a potential target for antimalarial drug development) [Akinyi 2008]
Substrates and products in Plasmodium malariae: D-glyceraldehyde 3-phosphate + phosphate + NAD+ -> 3-phospho-D-glyceroyl phosphate + NADH + H+ [Akinyi 2008]
Cofactors in Plasmodium malariae: NAD+ [Akinyi 2008]
Localisation in Plasmodium malariae: cytosol [Akinyi 2008]
Application in Plasmodium malariae: medicine (G3PDH is a potential target for antimalarial drug development) [Akinyi 2008]
Substrates and products in Plasmodium reichenowi: D-glyceraldehyde 3-phosphate + phosphate + NAD+ -> 3-phospho-D-glyceroyl phosphate + NADH + H+ [Akinyi 2008]
Cofactors in Plasmodium reichenowi: NAD+ [Akinyi 2008]
Localisation in Plasmodium reichenowi: cytosol [Akinyi 2008]
Application in Plasmodium reichenowi: medicine (G3PDH is a potential target for antimalarial drug development) [Akinyi 2008]
Substrates and products in Plasmodium vivax: D-glyceraldehyde 3-phosphate + phosphate + NAD+ -> 3-phospho-D-glyceroyl phosphate + NADH + H+ [Akinyi 2008]
Cofactors in Plasmodium vivax: NAD+ [Akinyi 2008]
Localisation in Plasmodium vivax: cytosol [Akinyi 2008]
Application in Plasmodium vivax: medicine (G3PDH is a potential target for antimalarial drug development) [Akinyi 2008]
Substrates and products in Neisseria meningitidis Z2491: acetaldehyde + phosphate + NAD+ -> acetyl phosphate + NADH [Fourrat 2007c]; D-glyceraldehyde 3-phosphate + phosphate + NAD+ -> 3-phospho-D-glyceroyl phosphate + NADH + H+ [Fourrat 2007c]; glyceraldehyde + NAD+ + H2O -> glycerate + NADH + H+ [Fourrat 2007c]; glyceraldehyde 3-phosphate + NAD+ -> ? + NADH [Fourrat 2007c]; no activity with NADP+ [Fourrat 2007c]
Function in Dunaliella salina: physiological function (reduction of transcription by 41% and 67% using RNAi leads to transformants with sluggish motility and less active than wild-type) [Jia 2009]
Subunits in Dunaliella salina: x * 40270, calculated [Jia 2009]
Molecular weight in Dunaliella salina: 40270 Da (x * 40270, calculated) [Jia 2009]
pI in Dunaliella salina: 9.1 (calculated) [Jia 2009]
Cloning in Dunaliella salina: expression in Escherichia coli [Jia 2009]
Substrates and products in Pseudomonas sp. phi9: D-glyceraldehyde 3-phosphate + phosphate + NAD+ -> 3-phospho-D-glyceroyl phosphate + NADH [Too 2008]
Specific activity in Pseudomonas sp. phi9: 3.6 µmol/min/mg (23°C, pH 7.5, recombinant His-tagged enzyme) [Too 2008]
Subunits in Pseudomonas sp. phi9: x * 36100, calculated [Too 2008]
Molecular weight in Pseudomonas sp. phi9: 36100 Da (x * 36100, calculated) [Too 2008]
Cloning in Pseudomonas sp. phi9: expression in Escherichia coli [Too 2008]
Cofactors in Leishmania donovani: NAD+ [Sahoo 2013a]
Inhibitors (-) in Leishmania donovani: benzyl carbazate [Sahoo 2013a]; hydrazine [Sahoo 2013a]; vetrazine [Sahoo 2013a]
Substrates and products in Acipenser sp.: D-glyceraldehyde 3-phosphate + phosphate + NAD+ -> 3-phospho-D-glyceroyl phosphate + NADH [Long 1977, Harris 1976]
Cofactors in Acipenser sp.: NAD+ (negative cooperativity in nicotinamide adenine dinucleotide binding) [Long 1977]; NAD+ [Harris 1976]
Source tissue in Acipenser sp.: muscle [Long 1977, Harris 1976]
Subunits in Antheraea mylitta: x * 37600, calculated and SDS-PAGE [Mukherjee 2009]
Molecular weight in Antheraea mylitta: 37600 Da (x * 37600, calculated and SDS-PAGE) [Mukherjee 2009]
Crystal structure in Antheraea mylitta: resolution to 2.2 A. space group I222 [Mukherjee 2009]
Cloning in Antheraea mylitta: expression in Escherichia coli [Mukherjee 2009]
Substrates and products in Bradyrhizobium japonicum: D-glyceraldehyde 3-phosphate + phosphate + NAD+ -> 3-phospho-D-glyceroyl phosphate + NADH [Zammit 1991]
Cofactors in Bradyrhizobium japonicum: NAD+ [Zammit 1991]
Source tissue in Bradyrhizobium japonicum: bacteroid [Zammit 1991]
Substrates and products in Sinapis alba: D-glyceraldehyde 3-phosphate + phosphate + NAD+ -> 3-phospho-D-glyceroyl phosphate + NADH [Martin 1986]
Cofactors in Sinapis alba: NAD+ [Martin 1986]
Localisation in Sinapis alba: cytosol [Martin 1986]
Natural substrates and products in Acipenser transmontanus: D-glyceraldehyde 3-phosphate + phosphate + NAD+ -> 3-phospho-D-glyceroyl phosphate + NADH (key enzyme of glycolysis) [Deparade 1981]
Substrates and products in Acipenser transmontanus: D-glyceraldehyde 3-phosphate + phosphate + NAD+ -> 3-phospho-D-glyceroyl phosphate + NADH [Deparade 1981]
Cofactors in Acipenser transmontanus: NAD+ [Deparade 1981]
Substrates and products in Palinurus vulgaris: D-glyceraldehyde 3-phosphate + phosphate + NAD+ -> 3-phospho-D-glyceroyl phosphate + NADH [Berni 1979]
Cofactors in Palinurus vulgaris: NAD+ (the binding of NAD+ to apoenzyme in solution at 25°C is anticooperative) [Berni 1979]
Source tissue in Palinurus vulgaris: muscle (tail muscle) [Berni 1979]
Substrates and products in Marsilea quadrifolia: D-glyceraldehyde 3-phosphate + phosphate + NAD+ -> 3-phospho-D-glyceroyl phosphate + NADH [Meyer-Gauen 1998]
Cofactors in Marsilea quadrifolia: NAD+ [Meyer-Gauen 1998]
Localisation in Marsilea quadrifolia: chloroplast [Meyer-Gauen 1998]
Substrates and products in Felis catus / Lobster / Meleagris gallopavo: D-glyceraldehyde 3-phosphate + phosphate + NAD+ -> 3-phospho-D-glyceroyl phosphate + NADH [Harris 1976]
Cofactors in Felis catus / Lobster / Meleagris gallopavo: NAD+ [Harris 1976]
Source tissue in Felis catus / Lobster / Meleagris gallopavo: muscle [Harris 1976]
Substrates and products in Hippoglossus sp.: D-glyceraldehyde 3-phosphate + phosphate + NAD+ -> 3-phospho-D-glyceroyl phosphate + NADH [Harris 1976]
Cofactors in Hippoglossus sp.: NAD+ [Harris 1976]
Source tissue in Hippoglossus sp.: muscle [Harris 1976]
Substrates and products in Bombus appositus / Bombus nevadensis / Bombus occidentalis / Psithyrus suckleyi: D-glyceraldehyde 3-phosphate + phosphate + NAD+ -> 3-phospho-D-glyceroyl phosphate + NADH [Brosemer 1975, Carlson 1971]
Cofactors in Bombus appositus / Bombus nevadensis / Bombus occidentalis / Psithyrus suckleyi: NAD+ [Brosemer 1975, Carlson 1971]
Molecular weight in Bombus appositus / Bombus nevadensis / Bombus occidentalis / Psithyrus suckleyi: comparison of structural properties [Carlson 1971]
Natural substrates and products in Staphylococcus aureus MRSA252: D-glyceraldehyde 3-phosphate + phosphate + NAD+ -> 3-phospho-D-glyceroyl phosphate + NADH [Mukherjee 2010a]
Substrates and products in Staphylococcus aureus MRSA252: D-glyceraldehyde 3-phosphate + phosphate + NAD+ -> 3-phospho-D-glyceroyl phosphate + NADH [Mukherjee 2010b]
Localisation in Mesocricetus auratus: cytosol (GAPDH colocalizes with viral RNA-dependentRNA polymerase in cells infected with Japanese encephalitis virus. GAPDH remains relatively constant in the cytosol, while increasing at 12 to 24 hours postinfection and decreasing at 36 hours postinfection in the nuclear fraction of infected cells. There is no direct protein-protein interaction; instead, GAPDH binds to the 3' termini of plus- and minus-strand RNAs of Japanese encephalitis virus. GAPDH binds to the minus-strand more efficiently than to the plus-strand of Japanese encephalitis virus RNAs) [Yang 2009]; nucleus (GAPDH colocalizes with viral RNA-dependentRNA polymerase in cells infected with Japanese encephalitis virus. GAPDH remains relatively constant in the cytosol, while increasing at 12 to 24 hours postinfection and decreasing at 36 hours postinfection in the nuclear fraction of infected cells. There is no direct protein-protein interaction; instead, GAPDH binds to the 3' termini of plus- and minus-strand RNAs of Japanese encephalitis virus. GAPDH binds to the minus-strand more efficiently than to the plus-strand of Japanese encephalitis virus RNAs) [Yang 2009]
Source tissue in Mesocricetus auratus: BHK-21 cell (infected with Japanese encephalitis virus) [Yang 2009]
Natural substrates and products in Mycobacterium tuberculosis H37Rv: D-glyceraldehyde 3-phosphate + phosphate + NAD+ <=> 3-phospho-D-glyceroyl phosphate + NADH + H+ [Wolfson-Stofko 2013]; D-glyceraldehyde 3-phosphate + phosphate + NAD+ -> 3-phospho-D-glyceroyl phosphate + NADH + H+ [Malhotra 2017]
Substrates and products in Mycobacterium tuberculosis H37Rv: D-glyceraldehyde 3-phosphate + arsenate + NAD+ <=> 1-arseno-3-phosphoglycerate + NADH + H+ [Wolfson-Stofko 2013]
Substrates and products in Anaerobium acetethylicum: D-glyceraldehyde 3-phosphate + phosphate + NAD+ -> 3-phospho-D-glyceroyl phosphate + NADH + H+ (activity of the enzyme is confirmed by proteome analysis and enzyme assays with cell extract glycerol-grown cells) [Patil 2017]
Function in Anaerobium acetethylicum: metabolism (anaerobic fermentative metabolism of glycerol. Proteome analysis as well as enzyme assays performed in cell-free extracts demonstrate that glycerol is degraded via glyceraldehyde-3-phosphate, which is further metabolized through the lower part of glycolysis leading to formation of mainly ethanol and hydrogen) [Patil 2017]
Application in Anaerobium acetethylicum: biofuel production (proteome analysis as well as enzyme assays performed in cell-free extracts demonstrates that glycerol is degraded via glyceraldehyde-3-phosphate, which is further metabolized through the lower part of glycolysis leading to formation of mainly ethanol and hydrogen. Fermentation of glycerol to ethanol and hydrogen by this bacterium represents a remarkable option to add value to the biodiesel industries by utilization of surplus glycerol) [Patil 2017]

pI in unnamed organism: Sardina pilchardus isoelectric focusing 7.9 [Baibai 2007]
Organism in unnamed organism: Sardina pilchardus [Baibai 2007]; European pilchard [Baibai 2007]
Substrates and products in Lactobacillus crispatus ST1: D-glyceraldehyde 3-phosphate + phosphate + NAD+ -> 3-phospho-D-glyceroyl phosphate + NADH + H+ [Antikainen 2007]; binds plasminogen [Antikainen 2007]
Localisation in Schistosoma mansoni: membrane (intact ex vivo larvae and 5 day old in vitro grown larvae express glyceraldehyde 3-phosphate dehydrogenase on their surface membrane) [Tallima 2008]
Application in Schistosoma mansoni: pharmacology (lung-stage schistosomula immunofluorescence reactivity is diminished following antiserum absorption with reconbinant glyceraldehyde 3-phosphate dehydrogenase. Discussion of glyceraldehyde 3-phosphate dehydrogenase as a candidate vaccine antigen) [Tallima 2008]
Subunits in Starmerella bombicola: x * 35673, calculated [Van Bogaert 2008]
Molecular weight in Starmerella bombicola: 35673 x * 35673, calculated [Van Bogaert 2008]
Natural substrates and products in Streptococcus oralis ATCC 9811: D-glyceraldehyde 3-phosphate + phosphate + NAD+ -> 3-phospho-D-glyceroyl phosphate + NADH + H+ [Maeda 2013]; Streptococcus oralis glyceraldehyde-3-phosphate dehydrogenase shows high affinity for tonB-dependent receptor protein RagA4, arginine-specific proteinase B, 4-hydroxybutyryl-coenzyme A dehydratase, glyceraldehyde-3-phosphate dehydrogenase, NAD-dependent glutamate dehydrogenase, and malate dehydrogenase from Porphyromonas gingivalis which function as regulators in biofilm formation with oral streptococci [Maeda 2013]
Substrates and products in Haloarcula vallismortis ATCC 29715: D-glyceraldehyde 3-phosphate + arsenate + NAD+ -> 3-phospho-D-glyceroyl arsenate + NADH + H+ (strictly NAD+-dependent enzyme. The maximal velocity for the reaction with arsenate instead of phosphate is about 10 times higher. The maximal reaction velocity is higher with arsenate because the degradation of the instable product phospho-arseno glyceric acid pushes the reaction into the direction of phospho-arseno glyceric acid formation) [Prüss 1993]; D-glyceraldehyde 3-phosphate + phosphate + NAD+ -> 3-phospho-D-glyceroyl phosphate + NADH + H+ (strictly NAD+-dependent enzyme) [Prüss 1993]
Substrates and products in Corynebacterium glutamicum DSM 20300: D-glyceraldehyde 3-phosphate + phosphate + NAD+ -> 3-phospho-D-glyceroyl phosphate + NADH + H+ [Bommareddy 2014a]; D-glyceraldehyde 3-phosphate + phosphate + NADP+ -> 3-phospho-D-glyceroyl phosphate + NADPH + H+ [Bommareddy 2014a]

Enzyme: EC 1.2.1.12: glyceraldehyde-3-phosphate dehydrogenase (phosphorylating).
Protein in Aspergillus sp.: studied in [Pachauri 2019]
Names used in Aspergillus sp.: GAPDH [Pachauri 2019]; glyceraldehyde-3-phosphate dehydrogenase [Pachauri 2019]; GPD2 [Pachauri 2019]
Protein in Trichoderma virens: B2LS45 (isolated from Pantnagar) [Pachauri 2019]
Names used in Trichoderma virens: GAPDH [Pachauri 2019]; glyceraldehyde-3-phosphate dehydrogenase [Pachauri 2019]; vGPD [Pachauri 2019]
Protein in Cyanophora paradoxa: studied in [Serrano 1994]
Protein in Drosophila melanogaster: studied in [Sullivan 1985]
Protein in Priestia megaterium: gap (P23722) (strain DSM319) [Schläpfer 1992]; gap (P23722) [Schläpfer 1990]
Names used in Priestia megaterium: GAPDH [Schläpfer 1992, Schläpfer 1990]; D-glyceraldehyde-3-phosphate dehydrogenase [Schläpfer 1990]
Protein in Lactiplantibacillus plantarum: studied in [Kinoshita 2008a, Kinoshita 2008b]
Names used in Lactiplantibacillus plantarum: GAPDH [Kinoshita 2008a]
Protein in Vigna radiata var. radiata: studied in [Malhotra 1979]
Protein in Plasmodium brasilianum: B0F3R1 (fragment) [Akinyi 2008]
Names used in Plasmodium brasilianum: G3PDH [Akinyi 2008]
Protein in Plasmodium coatneyi: B0F3R2 (fragment) [Akinyi 2008]
Names used in Plasmodium coatneyi: G3PDH [Akinyi 2008]
Protein in Plasmodium cynomolgi: B0F3R8 (fragment) [Akinyi 2008]
Names used in Plasmodium cynomolgi: G3PDH [Akinyi 2008]
Protein in Plasmodium fragile: B0F3R4 (fragment) [Akinyi 2008]
Names used in Plasmodium fragile: G3PDH [Akinyi 2008]
Protein in Plasmodium knowlesi strain H: B0F3R5 (fragment) [Akinyi 2008]
Names used in Plasmodium knowlesi strain H: G3PDH [Akinyi 2008]
Protein in Plasmodium malariae: B0F3R6 (fragment) [Akinyi 2008]
Names used in Plasmodium malariae: G3PDH [Akinyi 2008]
Protein in Plasmodium reichenowi: B0F3R7 (fragment) [Akinyi 2008]
Names used in Plasmodium reichenowi: G3PDH [Akinyi 2008]
Protein in Plasmodium vivax: PVC01_120047800;PVP01_1244000;PVT01_120048200;PVW1_120058800 (B0F3R9) (fragment) [Akinyi 2008]
Names used in Plasmodium vivax: G3PDH [Akinyi 2008]
Protein in Neisseria meningitidis Z2491: studied in [Fourrat 2007c]
Protein in Dunaliella salina: GAPDH (B1PL92) [Jia 2009]
Protein in Pseudomonas sp. phi9: GAPDH (A7LHM7) (antarctic psychrophilic bacterium) [Too 2008]
Protein in Leishmania donovani: studied in [Sahoo 2013a]
Names used in Leishmania donovani: GAPDH [Sahoo 2013a]
Protein in Acipenser sp.: studied in [Long 1977, Harris 1976]
Protein in Antheraea mylitta: studied in [Mukherjee 2009]
Protein in Bradyrhizobium japonicum: CB1809 [Zammit 1991]
Protein in Sinapis alba: studied in [Martin 1986]
Protein in Acipenser transmontanus: studied in [Deparade 1981]
Protein in Palinurus vulgaris: studied in [Berni 1979]
Protein in Marsilea quadrifolia: GAPDH (O65843) [Meyer-Gauen 1998]
Protein in Felis catus / Lobster / Meleagris gallopavo: studied in [Harris 1976]
Protein in Hippoglossus sp.: halibut [Harris 1976]
Protein in Bombus appositus / Bombus nevadensis / Bombus occidentalis / Psithyrus suckleyi: studied in [Brosemer 1975, Carlson 1971]
Protein in Staphylococcus aureus MRSA252: gapA1 (Q6GIL8) (isoform GapA1) [Mukherjee 2008]; gapA1 (Q6GIL8) [Mukherjee 2010a, Mukherjee 2010b]
Protein in Mesocricetus auratus: studied in [Yang 2009]
Protein in Mycobacterium tuberculosis H37Rv: gap (P9WN83) [Wolfson-Stofko 2013, Malhotra 2017]
Protein in Anaerobium acetethylicum: studied in [Patil 2017]
Protein in Lactobacillus crispatus ST1: studied in [Antikainen 2007]
Protein in Schistosoma mansoni: studied in [Tallima 2008]
Protein in Starmerella bombicola: GAPD (B3FPE3) [Van Bogaert 2008]
Protein in Streptococcus oralis ATCC 9811: studied in [Maeda 2013]
Protein in Haloarcula vallismortis ATCC 29715: studied in [Prüss 1993]
Protein in Corynebacterium glutamicum DSM 20300: gap (Q01651) [Bommareddy 2014a]

References:
[Serrano 1994] Serrano, A.; Loeffelhardt, W. Identification of two different glyceraldehyde-3-phosphate dehydrogenases (phosphorylating) in the photosynthetic protist Cyanophora paradoxa (1994), Arch. Microbiol., 162, 14-19.
[Zammit 1991] Zammit, A.; Copeland, L. Purification and immunological properties of NAD-dependent glyceraldehyde-3-phosphate dehydrogenase from the plant cytosol of nitrogen fixing soybean nodules (1991), J. Plant Physiol., 138, 44-50.
[Martin 1986] Martin, W.; Cerff, R. Prokaryotic features of a nucleus-encoded enzyme. cDNA sequences for chloroplast and cytosolic glyceraldehyde-3-phosphate dehydrogenase from mustard (Sinapis alba) (1986), Eur. J. Biochem., 159, 323-331.
[Sullivan 1985] Sullivan, D.T.; Carroll, W.T.; Kanik-Ennulat, C.L.; Hitti, Y.S.; Lovett, J.A.; von Kalm, L. Glyceraldehyde-3-phosphate dehydrogenase from Drosophila melanogaster. Identification of two isozymic forms encoded by separate genes (1985), J. Biol. Chem., 260, 4345-4350.
[Deparade 1981] Deparade, M.P.; Gloeggler, K.; Trommer, W.E. Isolation and properties of glyceraldehyde-3-phosphate dehydrogenase from a sturgeon from the Caspian Sea and its interaction with spin-labeled NAD+ derivatives (1981), Biochim. Biophys. Acta, 659, 422-433.
[Malhotra 1979] Malhotra, O.P.; Srivastava, D.K.; Srinivasan Isolation and characterization of an alkali metal ion-sensitive NAD+-dependent glyceraldehyde 3-phosphate dehydrogenase from germinating green gram (Phaseolus aurieus) (1979), Arch. Biochem. Biophys., 197, 302-309.
[Berni 1979] Berni, R.; Mozzarelli, A.; Rossi, G.L.; Bolognesi, M.; Oberti, R. Crystallographic symmetry and coenzyme binding properties of D-glyceraldehyde-3-phosphate dehydrogenase from the tail muscle of Palinurus vulgaris (1979), J. Biol. Chem., 254, 8004-8006.
[Meyer-Gauen 1998] Meyer-Gauen, G.; Herbrand, H.; Pahnke, J.; Cerff, R.; Martin, W. Gene structure, expression in Escherichia coli and biochemical properties of the NAD+-dependent glyceraldehyde-3-phosphate dehydrogenase from Pinus sylvestris chloroplasts (1998), Gene, 209, 167-174.
[Long 1977] Long, J.W.; Dahlquist, F.W. Evidence for induced interactions in the anticooperative binding of nicotinamide adenine dinucleotide to sturgeon muscle glyceraldehyde-3-phosphate dehydrogenase (1977), Biochemistry, 16, 3792-3797.
[Harris 1976] Harris, J.I.; Waters, M. Glyceraldehyde-3-phosphate dehydrogenase (1976), The Enzymes, 3rd Ed. (Boyer, P. D. , ed. ), 13, 1-49.
[Brosemer 1975] Brosemer, R.W. Triosephosphate dehydrogenase from the honey bee (1975), Methods Enzymol., 41, 273-278.
[Carlson 1971] Carlson, C.W.; Brosemer, R.W. Comparative structural properties of insect triose phosphate dehydrogenases (1971), Biochemistry, 10, 2113-2119.
[Schläpfer 1992] Schläpfer, B.S.; Zuber, H. Cloning and sequencing of the genes encoding glyceraldehyde-3-phosphate dehydrogenase, phosphoglycerate kinase and triosephosphate isomerase (gap operon) from mesophilic Bacillus megaterium: comparison with corresponding sequences from thermophilic Bacillus stearothermophilus (1992), Gene, 122, 53-62.
[Schläpfer 1990] Schläpfer, B.S.; Portmann, W.; Branlant, C.; Branlant, G.; Zuber, H. Nucleotide sequence of the glyceraldehyde-3-phosphate dehydrogenase from Bacillus megaterium (1990), Nucleic Acids Res., 18, 6422.
[Baibai 2007] Baibai, T.; Oukhattar, L.; Moutaouakkil, A.; Soukri, A. Purification and characterization of glyceraldehyde-3-phosphate dehydrogenase from European pilchard Sardina pilchardus (2007), Acta Biochim. Biophys. Sin. (Shanghai), 39, 947-954.
[Akinyi 2008] Akinyi, S.; Gaona, J.; Meyer, E.V.; Barnwell, J.W.; Galinski, M.R.; Corredor, V. Phylogenetic and structural information on glyceraldehyde-3-phosphate dehydrogenase (G3PDH) in Plasmodium provides functional insights (2008), Infect. Genet. Evol., 8, 205-212.
[Kinoshita 2008a] Kinoshita, H.; Uchida, H.; Kawai, Y.; Kawasaki, T.; Wakahara, N.; Matsuo, H.; Watanabe, M.; Kitazawa, H.; Ohnuma, S.; Miura, K.; Horii, A.; Saito, T. Cell surface Lactobacillus plantarum LA 318 glyceraldehyde-3-phosphate dehydrogenase (GAPDH) adheres to human colonic mucin (2008), J. Appl. Microbiol., 104, 1667-1674.
[Antikainen 2007] Antikainen, J.; Kuparinen, V.; Kupannen, V.; Laehteenmaeki, K.; Korhonen, T.K. pH-dependent association of enolase and glyceraldehyde-3-phosphate dehydrogenase of Lactobacillus crispatus with the cell wall and lipoteichoic acids (2007), J. Bacteriol., 189, 4539-4543.
[Fourrat 2007c] Fourrat, L.; Iddar, A.; Valverde, F.; Serrano, A.; Soukri, A. Cloning, gene expression and characterization of a novel bacterial NAD-dependent non-phosphorylating glyceraldehyde-3-phosphate dehydrogenase from Neisseria meningitidis strain Z2491 (2007), Mol. Cell. Biochem., 305, 209-219.
[Mukherjee 2008] Mukherjee, S.; Dutta, D.; Saha, B.; Das, A.K. Expression, purification, crystallization and preliminary X-ray diffraction studies of glyceraldehyde-3-phosphate dehydrogenase 1 from methicillin-resistant Staphylococcus aureus (MRSA252) (2008), Acta Crystallogr. Sect. F, 64, 929-932.
[Mukherjee 2009] Mukherjee, S.; Maity, S.; Roy, S.; Ghorai, S.; Chakrabarti, M.; Agarwal, R.; Dutta, D.; Ghosh, A.K.; Das, A.K. Cloning, overexpression, purification, crystallization and preliminary X-ray diffraction analysis of glyceraldehyde-3-phosphate dehydrogenase from Antheraea mylitta (2009), Acta Crystallogr. Sect. F, 65, 937-940.
[Jia 2009] Jia, Y.; Xue, L.; Liu, H.; Li, J. Characterization of the glyceraldehyde-3-phosphate dehydrogenase (GAPDH) gene from the halotolerant alga Dunaliella salina and inhibition of its expression by RNAi (2009), Curr. Microbiol., 58, 426-431.
[Tallima 2008] Tallima, H.; El Ridi, R. Schistosoma mansoni glyceraldehyde 3-phosphate dehydrogenase is a lung-stage schistosomula surface membrane antigen (2008), Folia Parasitol., 55, 180-186.
[Too 2008] Too, W.C.; Liew, Y.C.; Few, L.L. Cloning of glyceraldehyde-3-phosphate dehydrogenase from an Antarctic psychrophilic bacterium by inverse and splinkerette PCR (2008), J. Basic Microbiol., 48, 430-435.
[Yang 2009] Yang, S.; Liu, M.; Tien, C.; Chou, S.; Chang, R. Glyceraldehyde-3-phosphate dehydrogenase (GAPDH) interaction with 3 ends of Japanese encephalitis virus RNA and colocalization with the viral NS5 protein (2009), J. Biomed. Sci., 16, 40.
[Van Bogaert 2008] Van Bogaert, I.N.; De Maeseneire, S.L.; Develter, D.; Soetaert, W.; Vandamme, E.J. Cloning and characterisation of the glyceraldehyde 3-phosphate dehydrogenase gene of Candida bombicola and use of its promoter (2008), J. Ind. Microbiol. Biotechnol., 35, 1085-1092.
[Kinoshita 2008b] Kinoshita, H.; Wakahara, N.; Watanabe, M.; Kawasaki, T.; Matsuo, H.; Kawai, Y.; Kitazawa, H.; Ohnuma, S.; Miura, K.; Horii, A.; Saito, T. Cell surface glyceraldehyde-3-phosphate dehydrogenase (GAPDH) of Lactobacillus plantarum LA 318 recognizes human A and B blood group antigens (2008), Res. Microbiol., 159, 685-691.
[Mukherjee 2010a] Mukherjee, S.; Saha, B.; Dutta, D.; Das, A. Purification, crystallization and preliminary X-ray analysis of apo glyceraldehyde-3-phosphate dehydrogenase 1 (GAP1) from methicillin-resistant Staphylococcus aureus (MRSA252) (2010), Acta Crystallogr. Sect. F, 66, 506-508.
[Mukherjee 2010b] Mukherjee, S.; Dutta, D.; Saha, B.; Das, A.K. Crystal structure of glyceraldehyde-3-phosphate dehydrogenase 1 from methicillin-resistant Staphylococcus aureus MRSA252 provides novel insights into substrate binding and catalytic mechanism (2010), J. Mol. Biol., 401, 949-968.
[Maeda 2013] Maeda, K.; Nagata, H.; Kuboniwa, M.; Ojima, M.; Osaki, T.; Minamino, N.; Amano, A. Identification and characterization of Porphyromonas gingivalis client proteins that bind to Streptococcus oralis glyceraldehyde-3-phosphate dehydrogenase (2013), Infect. Immun., 81, 753-763.
[Sahoo 2013a] Sahoo, G.C.; Dikhit, M.R.; Rani, M.; Ansari, M.Y.; Jha, C.; Rana, S.; Das, P. Analysis of sequence, structure of GAPDH of Leishmania donovani and its interactions (2013), J. Biomol. Struct. Dyn., 31, 258-275.
[Prüss 1993] Prüss, B.; Meyer, H.E.; Holldorf, A.W. Characterization of the glyceraldehyde 3-phosphate dehydrogenase from the extremely halophilic archaebacterium Haloarcula vallismortis (1993), Arch. Microbiol., 160, 5-11.
[Bommareddy 2014a] Bommareddy, R.R.; Chen, Z.; Rappert, S.; Zeng, A.P. A de novo NADPH generation pathway for improving lysine production of Corynebacterium glutamicum by rational design of the coenzyme specificity of glyceraldehyde 3-phosphate dehydrogenase (2014), Metab. Eng., 25, 30-37.
[Wolfson-Stofko 2013] Wolfson-Stofko, B.; Hadi, T.; Blanchard, J.S. Kinetic and mechanistic characterization of the glyceraldehyde 3-phosphate dehydrogenase from Mycobacterium tuberculosis (2013), Arch. Biochem. Biophys., 540, 53-61 .
[Patil 2017] Patil, Y.; Junghare, M.; Müller, N. Fermentation of glycerol by Anaerobium acetethylicum and its potential use in biofuel production (2017), Microb. Biotechnol., 10, 203-217 .
[Pachauri 2019] Pachauri, S.; Chatterjee, S.; Kumar, V.; Mukherjee, P.K. A dedicated glyceraldehyde-3-phosphate dehydrogenase is involved in the biosynthesis of volatile sesquiterpenes in Trichoderma virens-evidence for the role of a fungal GAPDH in secondary metabolism (2019), Curr. Genet., 65, 243-252 .
[Malhotra 2017] Malhotra, H.; Patidar, A.; Boradia, V.M.; Kumar, R.; Nimbalkar, R.D.; Kumar, A.; Gani, Z.; Kaur, R.; Garg, P.; Raje, M.; Raje, C.I. Mycobacterium tuberculosis glyceraldehyde-3-phosphate dehydrogenase (GAPDH) functions as a receptor for human lactoferrin (2017), Front. Cell. Infect. Microbiol., 7, 245 .